Reaction: UDP (MNXM1102128) + quercetin 3-O-[beta-D-xylosyl-(1->2)-beta-D-glucoside] (MNXM12834) = UDP-alpha-D-xylose (MNXM1363954) + quercetin 3-O-beta-D-glucoside (MNXM731494)
Mass and charge balanced.
Compounds:
- UDP (MNXM1102128; chebi:58223), C9H11N2O12P2, charge -3, SMILES O=C1C=CN([C@@H]2O[C@H](COP(=O)([O-])OP(=O)([O-])[O-])[C@@H](O)[C@H]2O)C(=O)N1
- quercetin 3-O-[beta-D-xylosyl-(1->2)-beta-D-glucoside] (MNXM12834; chebi:32081), C26H28O16, charge 0, SMILES O=C1C(O[C@@H]2O[C@H](CO)[C@@H](O)[C@H](O)[C@H]2O[C@@H]2OC[C@@H](O)[C@H](O)[C@H]2O)=C(C2=CC(O)=C(O)C=C2)OC2=CC(O)=CC(O)=C12
- UDP-alpha-D-xylose (MNXM1363954; chebi:57632), C14H20N2O16P2, charge -2, SMILES O=C1C=CN([C@@H]2O[C@H](COP(=O)([O-])OP(=O)([O-])O[C@H]3OC[C@@H](O)[C@H](O)[C@H]3O)[C@@H](O)[C@H]2O)C(=O)N1
- quercetin 3-O-beta-D-glucoside (MNXM731494; chebi:144437), C21H19O12, charge -1, SMILES O=C1C(O[C@@H]2O[C@H](CO)[C@@H](O)[C@H](O)[C@H]2O)=C(C2=CC(O)=C(O)C=C2)OC2=C1C(O)=CC([O-])=C2

The same reaction in each source database:
- KEGG: Isoquercitrin + UDP-D-xylose <=> Quercetin 3-O-[beta-D-xylosyl-(1->2)-beta-D-glucoside] + UDP

Names: UDP-D-xylose:flavonol-3-O-glycoside 2''-O-beta-D-xylosyltransferase; flavonol-3-O-glycoside xylosyltransferase
EC numbers: 2.4.2.35 (flavonol-3-O-glycoside xylosyltransferase)
Source identifiers: KEGG R06814
MetaNetX MNXR152446
